ANTXR1: innate immunity interactions
Curated in InnateDB. Organism: Homo sapiens.

- ANTXR1 interacts with ELAVL1 (physical association; ANTXR1 rna). anti bait coimmunoprecipitation, epithelial cell, cervical cancer cell line, PMID 19322201